Target: SERT
Class: transporter
Family: Monoamine transporter subfamily
Genes: human SLC6A4; mouse Slc6a4; rat Slc6a4

Ligands:
1. Approved drug: amitriptyline (inhibitor, inhibition, selective; pKi 6.8; human; PMID 23602445)
2. Approved drug: amoxapine (inhibitor, inhibition, non-selective; pKi 7.7; human)
3. Approved drug: atomoxetine (inhibitor, inhibition, non-selective; pKd 8.1; human; PMID 9871604)
4. Approved drug: centanafadine (inhibitor, inhibition; pIC50 7.1; human; PMID 39952098)
5. Approved drug: citalopram (inhibitor, inhibition, selective; pKi 8.4; human; PMID 18487050)
6. Approved drug: clomipramine (inhibitor, inhibition, selective; pKd 9.6; human; PMID 9537821)
7. Approved drug: clomipramine (inhibitor, inhibition, selective; pKi 9.7; human; PMID 9537821)
8. Approved drug: dapoxetine (inhibitor, inhibition, selective; pIC50 8.9; human)
9. Approved drug: desipramine (inhibitor, inhibition, non-selective; pKi 6.8; human; PMID 9400006)
10. Approved drug: desipramine (inhibitor, inhibition, non-selective; pKi 7.7; rat; PMID 20945906)
11. Approved drug: desvenlafaxine (inhibitor, inhibition; pKi 7.8; human; PMID 24900709)
12. Approved drug: dosulepin (inhibitor, inhibition, non-selective; pKi 8.1; human; PMID 9537821)
13. Approved drug: doxepin (inhibitor, inhibition; pKi 7.2; human; PMID 9537821)
14. Approved drug: duloxetine (inhibitor, inhibition; pKi 8.3; human; PMID 18387300)
15. Approved drug: escitalopram (inhibitor, inhibition; pKd 8.7; human; PMID 27049939)
16. Approved drug: escitalopram (inhibitor, inhibition, selective; pIC50 9.0; human; PMID 19720528)
17. Approved drug: fluoxetine (inhibitor, inhibition, selective; pKi 8.5; human; PMID 9537821)
18. Approved drug: fluvoxamine (inhibitor, inhibition, selective; pKd 8.7; human; PMID 9537821)
19. Approved drug: fluvoxamine (inhibitor, inhibition; pKi 8.2; rat; PMID 11311448)
20. Approved drug: imipramine (inhibitor, inhibition, non-selective; pKi 7.7; human; PMID 8496700)
21. Approved drug: levomilnacipran (inhibitor, inhibition; pIC50 6.5; human; PMID 18468895)
22. Approved drug: lofepramine (inhibitor, inhibition; pKi 7.2; human; PMID 9537821)
23. Approved drug: lumateperone (inhibitor, inhibition; pKi 7.2; human; PMID 25120104, 24559051)
24. Approved drug: milnacipran (inhibitor, inhibition; pIC50 7.3; human; PMID 23347683)
25. Approved drug: nefazodone (inhibitor, inhibition, non-selective; pKd 6.7; human; PMID 9871604)
26. Approved drug: nortriptyline (inhibitor, inhibition, non-selective; pKi 8.2; human)
27. Approved drug: paroxetine (inhibitor, inhibition; pKd 10.1; human; PMID 27049939)
28. Approved drug: paroxetine (inhibitor, inhibition, selective; pKi 9.6; human; PMID 9537821)
29. Approved drug: phenelzine (inhibitor, inhibition; pKi 5.0; human; PMID 9537821)
30. Approved drug: protriptyline (inhibitor, inhibition, selective; pKd 7.7; human; PMID 9537821)
31. Approved drug: sertraline (inhibitor, inhibition, selective; pKi 9.1; human)
32. Approved drug: sibutramine (inhibitor, inhibition, family selective; pKi 6.0; human)
33. Approved drug: toludesvenlafaxine (inhibitor, inhibition; pIC50 6.1; human; PMID 31617718)
34. Approved drug: trimipramine (inhibitor, inhibition, non-selective; pKi 6.8; human; PMID 9537821)
35. Approved drug: venlafaxine (inhibitor, inhibition, selective; pIC50 7.6; human; PMID 20378347)
36. Approved drug: vilazodone (inhibitor, inhibition, non-selective; pIC50 8.8-9.3; human; PMID 19499624, 15341484)
37. Approved drug: vortioxetine (inhibitor, inhibition, non-selective; pKi 8.8; human; PMID 21486038)
38. Approved drug: ziprasidone (inhibitor, inhibition; pKi 7.3; human)
39. Approved drug: zotepine (inhibitor, inhibition; pIC50 5.1; human; PMID 20223878)
40. H05 (inhibitor, inhibition; pKi 8.3; rat; PMID 29615471)
41. [3H]citalopram (inhibitor, inhibition, non-selective; pKd 8.3; human)
42. [3H]paroxetine (inhibitor, inhibition, non-selective; pKd 9.7; human)
43. ibogaine (inhibitor, inhibition; pIC50 6.3; human; PMID 35707155)
44. norzotepine (inhibitor, inhibition; pIC50 5.2; human; PMID 20223878)